Pathway figure: Signaling cascade following TLR2/TLR4, TLR7/TLR8, and TLR3 activation with envelope glycoprotein, ssRNA, and dsRNA, respectively
Paper: Sensing of RNA Viruses: a Review of Innate Immune Receptors Involved in Recognizing RNA Virus Invasion. Søren Jensen, et al. J Virol. 2012 Mar;86(6):2900-2910. PMC3302314, F1
Possible Homo sapiens genes, matched automatically to the figure's text: TLR2, TLR4, TLR6, TLR3, MYD88, TIRAP, TRAF3, TRAF6, IRAK4, TLR8, TLR7, TAB2, TAB3, PDC, IRF7, IRF3

Caption: Signaling cascade following TLR2/TLR4, TLR7/TLR8, and TLR3 activation with envelope glycoprotein, ssRNA, and dsRNA, respectively. MyD88 and TRIF are the adaptor proteins that initiate the different pathways activating IRF3, IRF7 (pDCs only), NF-κB, and AP-1 in order to induce the antiviral response. NF-κB and AP-1 combine to induce the transcription of inflammatory cytokines. IRF3/IRF7 in association with both NF-κB and AP-1 form the enhanceosome for the transcription of IFN-β/IFN-α, respectively. In addition, IRF7 also has some IFN-β-stimulatory effect (not shown in the figure). (…), pathway outlined elsewhere in the illustration.
